MNXR205305: reaction in the MetaNetX namespace

Reaction: NADH + 7Alpha,24-Dihydroxycholest-4-En-3-One + H(+) = (24S)-7alpha-dihydroxycholesterol + NAD(+)
Mass and charge balanced.

The same reaction in each source database:
- VMH HMR_1738: Nicotinamide adenine dinucleotide + (24S)-7alpha,24-dihydroxycholesterol => h + Nicotinamide adenine dinucleotide - reduced + 7Alpha,24-Dihydroxycholest-4-En-3-One
